One subsystem of rhto, a genome-scale metabolic model of Rhodotorula toruloides: 29 reactions and 11 genes.

1. inositol-1,4,5-triphosphate 6-kinase, nucleus, EC 2.7.1.151
   1D-myo-inositol 1,4,5-trisphosphate + ATP + H+ → 1D-myo-inositol 1,4,5,6-tetrakisphosphate + ADP  (nucleus)
   Genes: RHTO_06284
   Note: Included by getModelFromHomology

2. inositol-1,4,5,6- tetrakisphosphate 3-kinase, nucleus, EC 2.7.1.151
   1D-myo-inositol 1,4,5,6-tetrakisphosphate + ATP + H+ → ADP + myo-inositol 1,3,4,5,6-pentakisphosphate  (nucleus)
   Genes: RHTO_06284
   Note: Included by getModelFromHomology

3. inositol-1,4,5-trisphosphate 3-kinase, nucleus, EC 2.7.1.151
   1D-myo-inositol 1,4,5-trisphosphate + ATP + H+ → 1D-myo-inositol 1,3,4,5-tetrakisphosphate + ADP  (nucleus)
   Genes: RHTO_06284
   Note: Included by getModelFromHomology

4. inositol-1,3,4,5-triphosphate 6-kinase, nucleus, EC 2.7.1.151
   1D-myo-inositol 1,3,4,5-tetrakisphosphate + ATP + H+ → ADP + myo-inositol 1,3,4,5,6-pentakisphosphate  (nucleus)
   Genes: RHTO_06284
   Note: Included by getModelFromHomology

5. serine palmitotransferase, EC 2.3.1.50
   L-serine + palmitoyl-CoA → 3-ketosphinganine + CO2 + CoA  (endoplasmic reticulum)
   Genes: RHTO_01432 and RHTO_06834
   Note: Included by getModelFromHomology

6. L-aspartate transport
   H+ [vacuole] + L-asparagine [vacuole] → H+ [cytoplasm] + L-asparagine [cytoplasm]
   Genes: RHTO_03777 or RHTO_04969
   Note: Included by getModelFromHomology

7. L-glutamine transport
   H+ [vacuole] + L-glutamine [vacuole] → H+ [cytoplasm] + L-glutamine [cytoplasm]
   Genes: RHTO_03777 or RHTO_04969
   Note: Included by getModelFromHomology

8. L-isoleucine transport
   L-isoleucine [vacuole] ⇌ L-isoleucine [cytoplasm]
   Genes: RHTO_06993
   Note: Included by getModelFromHomology

9. L-isoleucine transport
   H+ [vacuole] + L-isoleucine [vacuole] → H+ [cytoplasm] + L-isoleucine [cytoplasm]
   Genes: RHTO_03777 or RHTO_04969
   Note: Included by getModelFromHomology

10. L-leucine transport, vacuoluar
   L-leucine [vacuole] ⇌ L-leucine [cytoplasm]
   Genes: RHTO_06993
   Note: Included by getModelFromHomology

11. L-leucine transport, vacuoluar
   H+ [vacuole] + L-leucine [vacuole] → H+ [cytoplasm] + L-leucine [cytoplasm]
   Genes: RHTO_03777 or RHTO_04969
   Note: Included by getModelFromHomology

12. L-tyrosine transport
   L-tyrosine [vacuole] ⇌ L-tyrosine [cytoplasm]
   Genes: RHTO_06993
   Note: Included by getModelFromHomology

13. L-tyrosine transport
   H+ [vacuole] + L-tyrosine [vacuole] → H+ [cytoplasm] + L-tyrosine [cytoplasm]
   Genes: RHTO_03777 or RHTO_04969
   Note: Included by getModelFromHomology

14. phosphatidylinositol 3-kinase (1-16:0, 2-16:1), vacuolar membrane, EC 2.7.1.137, 2.7.11.1
   1-phosphatidyl-1D-myo-inositol (1-16:0, 2-16:1) + ATP → H+ + ADP + 1-phosphatidyl-1D-myo-inositol 3-phosphate (1-16:0, 2-16:1)  (vacuolar membrane)
   Genes: RHTO_00351 and RHTO_02082
   Note: Included by getModelFromHomology

15. phosphatidylinositol 3-kinase (1-16:1, 2-16:1), vacuolar membrane, EC 2.7.1.137, 2.7.11.1
   ATP + 1-phosphatidyl-1D-myo-inositol (1-16:1, 2-16:1) → H+ + ADP + 1-phosphatidyl-1D-myo-inositol 3-phosphate (1-16:1, 2-16:1)  (vacuolar membrane)
   Genes: RHTO_00351 and RHTO_02082
   Note: Included by getModelFromHomology

16. phosphatidylinositol 3-kinase (1-18:0, 2-16:1), vacuolar membrane, EC 2.7.1.137, 2.7.11.1
   ATP + 1-phosphatidyl-1D-myo-inositol (1-18:0, 2-16:1) → H+ + ADP + 1-phosphatidyl-1D-myo-inositol 3-phosphate (1-18:0, 2-16:1)  (vacuolar membrane)
   Genes: RHTO_00351 and RHTO_02082
   Note: Included by getModelFromHomology

17. phosphatidylinositol 3-kinase (1-18:1, 2-16:1), vacuolar membrane, EC 2.7.1.137, 2.7.11.1
   ATP + 1-phosphatidyl-1D-myo-inositol (1-18:1, 2-16:1) → H+ + ADP + 1-phosphatidyl-1D-myo-inositol 3-phosphate (1-18:1, 2-16:1)  (vacuolar membrane)
   Genes: RHTO_00351 and RHTO_02082
   Note: Included by getModelFromHomology

18. phosphatidylinositol 3-kinase (1-16:0, 2-18:1), vacuolar membrane, EC 2.7.1.137, 2.7.11.1
   ATP + 1-phosphatidyl-1D-myo-inositol (1-16:0, 2-18:1) → H+ + ADP + 1-phosphatidyl-1D-myo-inositol 3-phosphate (1-16:0, 2-18:1)  (vacuolar membrane)
   Genes: RHTO_00351 and RHTO_02082
   Note: Included by getModelFromHomology

19. phosphatidylinositol 3-kinase (1-16:1, 2-18:1), vacuolar membrane, EC 2.7.1.137, 2.7.11.1
   ATP + 1-phosphatidyl-1D-myo-inositol (1-16:1, 2-18:1) → H+ + ADP + 1-phosphatidyl-1D-myo-inositol 3-phosphate (1-16:1, 2-18:1)  (vacuolar membrane)
   Genes: RHTO_00351 and RHTO_02082
   Note: Included by getModelFromHomology

20. phosphatidylinositol 3-kinase (1-18:0, 2-18:1), vacuolar membrane, EC 2.7.1.137, 2.7.11.1
   ATP + 1-phosphatidyl-1D-myo-inositol (1-18:0, 2-18:1) → H+ + ADP + 1-phosphatidyl-1D-myo-inositol 3-phosphate (1-18:0, 2-18:1)  (vacuolar membrane)
   Genes: RHTO_00351 and RHTO_02082
   Note: Included by getModelFromHomology

21. phosphatidylinositol 3-kinase (1-18:1, 2-18:1), vacuolar membrane, EC 2.7.1.137, 2.7.11.1
   ATP + 1-phosphatidyl-1D-myo-inositol (1-18:1, 2-18:1) → H+ + ADP + 1-phosphatidyl-1D-myo-inositol 3-phosphate (1-18:1, 2-18:1)  (vacuolar membrane)
   Genes: RHTO_00351 and RHTO_02082
   Note: Included by getModelFromHomology

22. PI 3-P phosphatase (1-16:0, 2-16:1), cytoplasm, EC 3.1.3.-, 3.1.3.36, 3.1.3.64
   H2O + 1-phosphatidyl-1D-myo-inositol 3-phosphate (1-16:0, 2-16:1) → phosphate + 1-phosphatidyl-1D-myo-inositol (1-16:0, 2-16:1)  (cytoplasm)
   Genes: RHTO_02876 or RHTO_02964 or RHTO_07005
   Note: Included by getModelFromHomology

23. PI 3-P phosphatase (1-16:1, 2-16:1), cytoplasm, EC 3.1.3.-, 3.1.3.36, 3.1.3.64
   H2O + 1-phosphatidyl-1D-myo-inositol 3-phosphate (1-16:1, 2-16:1) → phosphate + 1-phosphatidyl-1D-myo-inositol (1-16:1, 2-16:1)  (cytoplasm)
   Genes: RHTO_02876 or RHTO_02964 or RHTO_07005
   Note: Included by getModelFromHomology

24. PI 3-P phosphatase (1-18:0, 2-16:1), cytoplasm, EC 3.1.3.-, 3.1.3.36, 3.1.3.64
   H2O + 1-phosphatidyl-1D-myo-inositol 3-phosphate (1-18:0, 2-16:1) → phosphate + 1-phosphatidyl-1D-myo-inositol (1-18:0, 2-16:1)  (cytoplasm)
   Genes: RHTO_02876 or RHTO_02964 or RHTO_07005
   Note: Included by getModelFromHomology

25. PI 3-P phosphatase (1-18:1, 2-16:1), cytoplasm, EC 3.1.3.-, 3.1.3.36, 3.1.3.64
   H2O + 1-phosphatidyl-1D-myo-inositol 3-phosphate (1-18:1, 2-16:1) → phosphate + 1-phosphatidyl-1D-myo-inositol (1-18:1, 2-16:1)  (cytoplasm)
   Genes: RHTO_02876 or RHTO_02964 or RHTO_07005
   Note: Included by getModelFromHomology

26. PI 3-P phosphatase (1-16:0, 2-18:1), cytoplasm, EC 3.1.3.-, 3.1.3.36, 3.1.3.64
   H2O + 1-phosphatidyl-1D-myo-inositol 3-phosphate (1-16:0, 2-18:1) → phosphate + 1-phosphatidyl-1D-myo-inositol (1-16:0, 2-18:1)  (cytoplasm)
   Genes: RHTO_02876 or RHTO_02964 or RHTO_07005
   Note: Included by getModelFromHomology

27. PI 3-P phosphatase (1-16:1, 2-18:1), cytoplasm, EC 3.1.3.-, 3.1.3.36, 3.1.3.64
   H2O + 1-phosphatidyl-1D-myo-inositol 3-phosphate (1-16:1, 2-18:1) → phosphate + 1-phosphatidyl-1D-myo-inositol (1-16:1, 2-18:1)  (cytoplasm)
   Genes: RHTO_02876 or RHTO_02964 or RHTO_07005
   Note: Included by getModelFromHomology

28. PI 3-P phosphatase (1-18:0, 2-18:1), cytoplasm, EC 3.1.3.-, 3.1.3.36, 3.1.3.64
   H2O + 1-phosphatidyl-1D-myo-inositol 3-phosphate (1-18:0, 2-18:1) → phosphate + 1-phosphatidyl-1D-myo-inositol (1-18:0, 2-18:1)  (cytoplasm)
   Genes: RHTO_02876 or RHTO_02964 or RHTO_07005
   Note: Included by getModelFromHomology

29. PI 3-P phosphatase (1-18:1, 2-18:1), cytoplasm, EC 3.1.3.-, 3.1.3.36, 3.1.3.64
   H2O + 1-phosphatidyl-1D-myo-inositol 3-phosphate (1-18:1, 2-18:1) → phosphate + 1-phosphatidyl-1D-myo-inositol (1-18:1, 2-18:1)  (cytoplasm)
   Genes: RHTO_02876 or RHTO_02964 or RHTO_07005
   Note: Included by getModelFromHomology

Genes: RHTO_06284, RHTO_01432, RHTO_06834, RHTO_03777, RHTO_04969, RHTO_06993, RHTO_00351, RHTO_02082, RHTO_02876, RHTO_02964, RHTO_07005

Subsystem: Autophagy - yeast